MNXR132095: inositol 2-dehydrogenase

Reaction: NADH (MNXM10) + Unknown (MNXM1104963) = m-Methylbenzyl-myo-inositol (MNXM168273) + NAD(+) (MNXM8)
Not balanced or not checked.
Compounds:
- NADH (MNXM10; chebi:57945), C21H27N7O14P2, charge -2, SMILES NC(=O)C1=CN([C@@H]2O[C@H](COP(=O)([O-])OP(=O)([O-])OC[C@H]3O[C@@H](N4C=NC5=C4N=CN=C5N)[C@H](O)[C@@H]3O)[C@@H](O)[C@H]2O)C=CC1
- Unknown (MNXM1104963; sabiorkM:7)
- m-Methylbenzyl-myo-inositol (MNXM168273; sabiorkM:28906)
- NAD(+) (MNXM8; chebi:57540), C21H26N7O14P2, charge -1, SMILES NC(=O)C1=CC=C[N+]([C@@H]2O[C@H](COP(=O)([O-])OP(=O)([O-])OC[C@H]3O[C@@H](N4C=NC5=C4N=CN=C5N)[C@H](O)[C@@H]3O)[C@@H](O)[C@H]2O)=C1
EC numbers: 1.1.1.18 (inositol 2-dehydrogenase)

The same reaction in each source database:
- SABIO-RK 13513: NAD+ + m-Methylbenzyl-myo-inositol = Unknown + NADH + H+
